MNXR105439: EC:2.3.1.26

Reaction: (2E)-hexadecenoyl-CoA + cholesterol = cholesteryl (9Z)-hexadecenoate + CoA
Mass and charge balanced.
Compounds:
- (2E)-hexadecenoyl-CoA (MNXM1104633; chebi:61526), C37H60N7O17P3S, charge -4, SMILES CCCCCCCCCCCCC/C=C/C(=O)SCCNC(=O)CCNC(=O)[C@H](O)C(C)(C)COP(=O)([O-])OP(=O)([O-])OC[C@H]1O[C@@H](N2C=NC3=C2N=CN=C3N)[C@H](O)[C@@H]1OP(=O)([O-])[O-]
- cholesterol (MNXM726122; chebi:16113), C27H46O, charge 0, SMILES CC(C)CCC[C@@H](C)[C@H]1CC[C@H]2[C@@H]3CC=C4C[C@@H](O)CC[C@]4(C)[C@H]3CC[C@]12C
- cholesteryl (9Z)-hexadecenoate (MNXM164676; chebi:84323), C43H74O2, charge 0, SMILES CCCCCC/C=C\CCCCCCCC(=O)O[C@H]1CC[C@@]2(C)C(=CC[C@H]3[C@@H]4CC[C@H]([C@H](C)CCCC(C)C)[C@@]4(C)CC[C@@H]32)C1
- CoA (MNXM727276; chebi:57287), C21H32N7O16P3S, charge -4, SMILES CC(C)(COP(=O)([O-])OP(=O)([O-])OC[C@H]1O[C@@H](N2C=NC3=C2N=CN=C3N)[C@H](O)[C@@H]1OP(=O)([O-])[O-])[C@@H](O)C(=O)NCCC(=O)NCCS
EC numbers: 2.3.1.26 (sterol O-acyltransferase)

The same reaction in each source database:
- BiGG r1165 (EC:2.3.1.26): Coenzyme A + Cholesterol-ester-palmn = Chsterol c + Trans-Hexadec-2-enoyl-CoA
- VMH r1165: cholesterol + trans-Hexadec-2-enoyl-CoA => Coenzyme A + Cholest-5-En-3Beta-Yl (9Z-Hexadecenoate)
